# EDA signalling
Organism: Homo sapiens
Source: CellChatDB v2

Ligand -> receptor pairs (+ joins subunits):
EDA -> EDAR (secreted signaling; KEGG: hsa04060)
EDA -> EDA2R (secreted signaling; KEGG: hsa04060)

Ligand-side genes: EDA (Ectodysplasin-A)
Receptor genes: EDA2R (Tumor necrosis factor receptor superfamily member 27); EDAR (Tumor necrosis factor receptor superfamily member EDAR)